2,3-dihydroxybenzoic acid
Mus musculus, Comparative Toxicogenomics Database, MeSH C009135

Interactions in context:
- 2,3-dihydroxybenzoic acid promotes the reaction [Kanamycin results in increased expression of PRDX3 protein] (PMID 23626763)

Effects on cell and tissue processes:
- 2,3-dihydroxybenzoic acid inhibits the reaction [Kanamycin results in increased cell death], in Hair Cells, Auditory (PMID 23626763)
